MNXR117976: oleate reductase/decarboxylase

Reaction: (9Z)-octadecenoate (MNXM1364393) + H(+) (MNXM1) + H2O2 (MNXM732620) = CO2 (MNXM13) + 1E,8Z-heptadecadiene (MNXM97641) + 2 H2O (WATER)
Mass and charge balanced.
Compounds:
- (9Z)-octadecenoate (MNXM1364393; chebi:30823), C18H33O2, charge -1, SMILES CCCCCCCC/C=C\CCCCCCCC(=O)[O-]
- H(+) (MNXM1; mnx:PROTON), H, charge 1, SMILES [H+]
- H2O2 (MNXM732620; chebi:16240), H2O2, charge 0, SMILES [H]OO[H]
- CO2 (MNXM13; chebi:16526), CO2, charge 0, SMILES O=C=O
- 1E,8Z-heptadecadiene (MNXM97641; metacycM:CPD-14249), C17H32, charge 0, SMILES C=CCCCCC/C=C\CCCCCCCC
- H2O (WATER; mnx:WATER), H2O, charge 0, SMILES [H]O[H]

The same reaction in each source database:
- MetaCyc RXN-13255 (oleate reductase/decarboxylase): oleate + hydrogen peroxide + H+ => 1E,8Z-heptadecadiene + CO2 + 2 H2O
- ModelSEED rxn23500 (oleate reductase/decarboxylase; RXN-13255.c): H2O2 + H+ + Oleate = 2 H2O + CO2 + 1,8-heptadecadiene
